Pathway figure: High-Throughput Sequence Analysis of Turbot (Scophthalmus maximus) Transcriptome Using 454-Pyrosequencing for the Discovery of Antiviral Immune Genes
Paper: High-Throughput Sequence Analysis of Turbot (Scophthalmus maximus) Transcriptome Using 454-Pyrosequencing for the Discovery of Antiviral Immune Genes. Patricia Pereiro, et al. PLoS One. 2012;7(5):e35369. PMC3356354, F8
Text mining of the figure suggests these Homo sapiens genes: LBP, CD14, TIRAP, MYD88, TAB1, RP1, MTOR, TNF, CD40, TLR4

Caption: Proteins appearing in the turbot transcriptome are represented in reddish color and absent proteins in grey color. LBP: lipopolysaccharide-binding protein; MD2: myeloid differentiation factor 2; TLR1: toll-like receptor 1; TLR2: toll-like receptor 2; TLR3: toll-like receptor 3; TLR4: toll-like receptor 4; TLR5: toll-like receptor 5; TLR6: toll-like receptor 6; TLR7: toll-like receptor 7; TLR8: toll-like receptor 8; TLR9: toll-like receptor 9; TLR13: toll-like receptor 13; CD14: cluster of differentiation antigen 14; MyD88: myeloid differentiation primary response protein MyD88; TIRAP: toll-interleukin 1 receptor domain-containing adaptor protein; TOLLIP: toll-interacting protein; Rac1: Ras-related C3 botulinum toxin substrate 1; PI3K: phosphatidylinositol-4,5-bisphosphate 3-kinase; AKT: Rac serine/threonine-protein kinase; FADD: FAS-associated via death domain; IRAK1: interleukin-1 receptor-associated kinase 1; IRAK4: interleukin-1 receptor-associated kinase 4; TRAM: TRIF-related adaptor molecule; BinCARD: BCL-10-interacting protein with CARD; BCL-10: B cell lymphoma 10; MALT1: mucosa associated lymphoid tissue lymphoma translocation gene; CASP8: caspase 8; TRAF: TNF receptor-associated factor 3; TRAF6: TNF receptor-associated factor 6; TAB1: TAK1-binding protein 1; TAB2: TAK1-binding protein 2; TAK1: TGF-beta activated kinase 1; RIP1: receptor-interacting serine/threonine-protein kinase 1; MKK3/6: mitogen-activated protein kinase kinase 3/6; MKK4: mitogen-activated protein kinase kinase 4; JNK: c-Jun N-terminal kinase; p38: p38 MAP kinase; NF-κB: nuclear factor NF-kappa-B; IKKα: inhibitor of nuclear factor kappa-B kinase subunit alpha; IKKβ: inhibitor of nuclear factor kappa-B kinase subunit beta; IKKγ: inhibitor of nuclear factor kappa-B kinase subunit gamma; IKKε: inhibitor of nuclear factor kappa-B kinase subunit epsilon; IκBα: NF-kappa-B inhibitor alpha; p105: nuclear factor NF-kappa-B p105 subunit; Tpl2: tumor progression locus 2; MEK2: mitogen-activated protein kinase kinase 2; ERK: extracellular signal-regulated kinase; TRIF: toll-like receptor adapter molecule 1; TBK1: TANK-binding kinase 1; mTOR: mechanistic target of rapamycin; Raptor: regulatory associated protein of mTOR; IRF3: interferon regulatory factor 3; IRF5: interferon regulatory factor 5; IRF7: interferon regulatory factor 7; AP-1: activator protein-1; TNFα: tumor necrosis factor alpha; IL-1β: interleukin 1 beta; IL-6: interleukin 6; IL-12: interleukin 12; IL-8: interleukin 8; RANTES: regulated on Activation. Normal T-cell Expressed and Secreted; MIP-1α: macrophage inflammatory protein-1α; MIP-1β: macrophage inflammatory protein-1β; IFN: interferon; CD86: cluster of differentiation antigen 86; CD80: cluster of differentiation antigen 80; CD40: cluster of differentiation antigen 40; MIG: monokine induced by gamma interferon; I-TAC: interferon-inducible T-cell alpha chemoattractant; IP-10: interferon-gamma-inducible protein 10.
